MNXR171325: reaction in the MetaNetX namespace

Reaction: 9-O-10-oxo-(12Z)-octadecenoate L-aspartatyl ester-[protein] = L-aspartyl-[protein] + 9S,10-epoxy-(10,12Z)-octadecadienoate
Not balanced or not checked.
Compounds:
- 9-O-10-oxo-(12Z)-octadecenoate L-aspartatyl ester-[protein] (MNXM1091067; rheaG:15372)
- L-aspartyl-[protein] (MNXM1091330; rheaG:9867)
- 9S,10-epoxy-(10,12Z)-octadecadienoate (MNXM28920; chebi:143139), C18H29O3, charge -1, SMILES CCCCC/C=C\C=C1O[C@H]1CCCCCCCC(=O)[O-]

The same reaction in each source database:
- Rhea 59524: 9S,10-epoxy-(10,12Z)-octadecadienoate + L-aspartyl-[protein] + H(+) = 9-O-10-oxo-(12Z)-octadecenoate L-aspartatyl ester-[protein]
